Pathway figure: Schematic overview of cytoplasmic 60S subunit assembly
Paper: Molecular basis of the human ribosomopathy Shwachman-Diamond syndrome. Alan J. Warren. Adv Biol Regul. 2018 Jan;67:109-127. PMC6710477, Fig. 1
Automatic matches of the figure's words to Homo sapiens gene names (unchecked): DNAJC21, NMD3, EIF6, EFL1, SBDS, DRG1, LSG1, EI24, MRT4

Caption: Schematic overview of cytoplasmic 60S subunit assembly. The AAA-ATPase Drg1 promotes release of the GTPase Nog1 and the exchange of Rlp24 for Rpl24 that in turn recruits Rei1. The J-protein Jjj1 (human DNAJC21) cooperates with the ATP-dependent Hsp70 chaperone SSa to release the export receptor Arx1 that lies close to the polypeptide exit tunnel. In a parallel pathway, Yvh1 facilitates the exchange of Mrt4 with P0 to assemble the ribosome stalk. Recruitment of uL16 in concert with the GTPase Lsg1 promotes release of the export adaptor Nmd3. Finally, release of eIF6 from the subunit joining face by SBDS and the EFL1 GTPase licences entry of the mature subunit into the pool of actively translating ribosomes. Proteins mutated in human disease are highlighted in red. DNAJC21 and SBDS are mutated in Shwachman-Diamond syndrome; uL16 is mutated in paediatric T-ALL.
